Curated chemical-gene interactions, Comparative Toxicogenomics Database (part 2 of 3)
Organism: Rattus norvegicus

- [the compound co-treated with Diethylnitrosamine] results in increased expression of ENC1 mRNA (PMID 22129741)
- [the compound co-treated with Diethylnitrosamine co-treated with Acetylcysteine] results in decreased expression of ENPP7 mRNA (PMID 22129741)
- [the compound co-treated with Diethylnitrosamine co-treated with Acetylcysteine] results in decreased expression of ENTREP1 mRNA (PMID 22129741)
- [the compound co-treated with Diethylnitrosamine co-treated with Acetylcysteine] results in decreased expression of EPHB1 mRNA (PMID 22129741)
- [the compound co-treated with Diethylnitrosamine co-treated with Acetylcysteine] results in decreased expression of EPS8 mRNA (PMID 22129741)
- the compound inhibits the reaction [bisphenol A results in increased expression of ESR1 protein] (PMID 24257414)
- [the compound co-treated with Diethylnitrosamine] results in increased expression of EYA1 mRNA (PMID 22129741)
- [the compound co-treated with Diethylnitrosamine co-treated with Acetylcysteine] results in decreased expression of F13A1 mRNA (PMID 22129741)
- [the compound co-treated with Diethylnitrosamine co-treated with Acetylcysteine] results in decreased expression of FADS2 mRNA (PMID 22129741)
- [the compound co-treated with Diethylnitrosamine co-treated with Acetylcysteine] results in decreased expression of FAM114A1 mRNA (PMID 22129741)
- [the compound co-treated with Diethylnitrosamine co-treated with Acetylcysteine] results in decreased expression of FAM114A2 mRNA (PMID 22129741)
- [the compound co-treated with Diethylnitrosamine co-treated with Acetylcysteine] results in decreased expression of FAM13A mRNA (PMID 22129741)
- [the compound co-treated with Diethylnitrosamine co-treated with Acetylcysteine] results in decreased expression of FAM186A mRNA (PMID 22129741)
- [the compound co-treated with Diethylnitrosamine co-treated with Acetylcysteine] results in decreased expression of FAR1 mRNA (PMID 22129741)
- [the compound co-treated with Diethylnitrosamine] results in increased expression of FAR2 mRNA (PMID 22129741)
- [the compound co-treated with Diethylnitrosamine co-treated with Acetylcysteine] results in decreased expression of FER1L5 mRNA (PMID 22129741)
- [the compound co-treated with Diethylnitrosamine] results in increased expression of FGF1 mRNA (PMID 22129741)
- [the compound co-treated with Diethylnitrosamine co-treated with Acetylcysteine] results in decreased expression of FGF12 mRNA (PMID 22129741)
- Acetylcysteine inhibits the reaction [[the compound co-treated with Diethylnitrosamine] results in increased expression of FGF21 mRNA] (PMID 22129741)
- [the compound co-treated with Diethylnitrosamine co-treated with Acetylcysteine] results in decreased expression of FGF21 mRNA (PMID 22129741)
- [the compound co-treated with Diethylnitrosamine] results in increased expression of FGF21 mRNA (PMID 22129741)
- [the compound co-treated with Diethylnitrosamine co-treated with Acetylcysteine] results in decreased expression of FLG mRNA (PMID 22129741)
- [the compound co-treated with Diethylnitrosamine] results in increased expression of FMN1 mRNA (PMID 22129741)
- [the compound co-treated with Diethylnitrosamine] results in increased expression of FNDC5 mRNA (PMID 22129741)
- Acetylcysteine inhibits the reaction [[the compound co-treated with Diethylnitrosamine] results in decreased expression of FOS mRNA] (PMID 22129741)
- [the compound co-treated with Diethylnitrosamine] results in decreased expression of FOS mRNA (PMID 22129741)
- [the compound co-treated with Diethylnitrosamine co-treated with Acetylcysteine] results in decreased expression of FOXD2 mRNA (PMID 22129741)
- [the compound co-treated with Diethylnitrosamine co-treated with Acetylcysteine] results in decreased expression of FOXD4 mRNA (PMID 22129741)
- [the compound co-treated with Diethylnitrosamine co-treated with Acetylcysteine] results in decreased expression of G6PC1 mRNA (PMID 22129741)
- [the compound co-treated with Diethylnitrosamine co-treated with Acetylcysteine] results in decreased expression of GADD45A mRNA (PMID 22129741)
- [the compound co-treated with Diethylnitrosamine] results in increased expression of GADD45A mRNA (PMID 22129741)
- [the compound co-treated with Diethylnitrosamine] results in increased expression of GADD45B mRNA (PMID 22129741)
- [the compound co-treated with Diethylnitrosamine co-treated with Acetylcysteine] results in decreased expression of GADD45G mRNA (PMID 22129741)
- [the compound co-treated with Diethylnitrosamine co-treated with Acetylcysteine] results in decreased expression of GALNTL5 mRNA (PMID 22129741)
- [the compound co-treated with Diethylnitrosamine co-treated with Acetylcysteine] results in decreased expression of GDNF mRNA (PMID 22129741)
- [the compound co-treated with Diethylnitrosamine co-treated with Acetylcysteine] results in increased expression of GGT1 mRNA (PMID 22129741)
- [the compound co-treated with Diethylnitrosamine] results in increased expression of GGT1 mRNA (PMID 22129741)
- [the compound co-treated with Diethylnitrosamine co-treated with Acetylcysteine] results in decreased expression of GKN2 mRNA (PMID 22129741)
- [the compound co-treated with Diethylnitrosamine co-treated with Acetylcysteine] results in decreased expression of GLCCI1 mRNA (PMID 22129741)
- [the compound co-treated with Diethylnitrosamine] results in increased expression of GLRX mRNA (PMID 22129741)
- [the compound co-treated with Diethylnitrosamine] results in increased expression of GLTP mRNA (PMID 22129741)
- the compound affects the reaction [Thioacetamide results in increased expression of GOT1 protein] (PMID 37150287)
- [the compound co-treated with Diethylnitrosamine co-treated with Acetylcysteine] results in decreased expression of GP2 mRNA (PMID 22129741)
- [the compound co-treated with Diethylnitrosamine co-treated with Acetylcysteine] results in decreased expression of GPBAR1 mRNA (PMID 22129741)
- Acetylcysteine inhibits the reaction [[the compound co-treated with Diethylnitrosamine] results in increased expression of GPC5 mRNA] (PMID 22129741)
- [the compound co-treated with Diethylnitrosamine co-treated with Acetylcysteine] results in decreased expression of GPC5 mRNA (PMID 22129741)
- [the compound co-treated with Diethylnitrosamine] results in increased expression of GPC5 mRNA (PMID 22129741)
- [the compound co-treated with Diethylnitrosamine co-treated with Acetylcysteine] results in decreased expression of GPR153 mRNA (PMID 22129741)
- [the compound co-treated with Diethylnitrosamine co-treated with Acetylcysteine] results in decreased expression of GPR20 mRNA (PMID 22129741)
- Acetylcysteine inhibits the reaction [[the compound co-treated with Diethylnitrosamine] results in increased expression of GPR55 mRNA] (PMID 22129741)
- [the compound co-treated with Diethylnitrosamine co-treated with Acetylcysteine] results in decreased expression of GPR55 mRNA (PMID 22129741)
- [the compound co-treated with Diethylnitrosamine] results in increased expression of GPR55 mRNA (PMID 22129741)
- [the compound co-treated with Diethylnitrosamine] results in increased expression of GPRIN1 mRNA (PMID 22129741)
- the compound affects the reaction [Thioacetamide results in increased expression of GPT protein] (PMID 37150287)
- Acetylcysteine inhibits the reaction [[the compound co-treated with Diethylnitrosamine] results in increased expression of GPX2 mRNA] (PMID 22129741)
- [the compound co-treated with Diethylnitrosamine] results in increased expression of GPX2 mRNA (PMID 22129741)
- [the compound co-treated with Phenobarbital] results in increased expression of GPX2 mRNA (PMID 24418717)
- [the compound co-treated with 1-cyano-2-hydroxy-3-butene] results in increased expression of GSTA2 mRNA (PMID 11446830)
- [the compound co-treated with 1-cyano-2-hydroxy-3-butene] results in increased expression of GSTA3 mRNA (PMID 11446830)
- [the compound co-treated with 1-cyano-2-hydroxy-3-butene] results in increased expression of GSTA3 protein (PMID 11446830)
- Acetylcysteine inhibits the reaction [[the compound co-treated with Diethylnitrosamine] results in increased expression of GSTA5 mRNA] (PMID 22129741)
- [the compound co-treated with 1-cyano-2-hydroxy-3-butene] results in increased expression of GSTA5 mRNA (PMID 11446830)
- [the compound co-treated with 1-cyano-2-hydroxy-3-butene] results in increased expression of GSTA5 protein (PMID 11446830)
- [the compound co-treated with Diethylnitrosamine co-treated with Acetylcysteine] results in increased expression of GSTA5 mRNA (PMID 22129741)
- [the compound co-treated with Diethylnitrosamine] results in increased expression of GSTA5 mRNA (PMID 22129741)
- [the compound co-treated with Diethylnitrosamine co-treated with Acetylcysteine] results in increased expression of GSTM1 mRNA (PMID 22129741)
- [the compound co-treated with Diethylnitrosamine] results in increased expression of GSTM1 mRNA (PMID 22129741)
- [the compound co-treated with Diethylnitrosamine co-treated with Acetylcysteine] results in increased expression of GSTM2 mRNA (PMID 22129741)
- [the compound co-treated with Diethylnitrosamine] results in increased expression of GSTM2 mRNA (PMID 22129741)
- [the compound co-treated with Diethylnitrosamine] results in increased expression of GSTM3 mRNA (PMID 22129741)
- [the compound co-treated with Phenobarbital] results in increased expression of GSTM3 mRNA (PMID 24418717)
- [the compound co-treated with Diethylnitrosamine] results in increased expression of GSTM4 mRNA (PMID 22129741)
- Acetylcysteine inhibits the reaction [[the compound co-treated with Diethylnitrosamine] results in increased expression of GSTP1 mRNA] (PMID 22129741)
- [the compound co-treated with Diethylnitrosamine] results in increased expression of GSTP1 mRNA (PMID 22129741)
- [the compound co-treated with Diethylnitrosamine] results in increased expression of GSTT3 mRNA (PMID 22129741)
- [the compound co-treated with Diethylnitrosamine] results in increased expression of GTDC1 mRNA (PMID 22129741)
- [the compound co-treated with Diethylnitrosamine] results in increased expression of HHIP mRNA (PMID 22129741)
- [the compound co-treated with Diethylnitrosamine] results in increased expression of HLTF mRNA (PMID 22129741)
- [the compound co-treated with Diethylnitrosamine co-treated with Acetylcysteine] results in decreased expression of HMGB2 mRNA (PMID 22129741)
- the compound inhibits the reaction [Letrozole results in decreased expression of HMOX1 protein] (PMID 28619389)
- the compound promotes the reaction [Linagliptin inhibits the reaction [Letrozole results in decreased expression of HMOX1 protein]] (PMID 28619389)
- Linagliptin promotes the reaction [the compound inhibits the reaction [Letrozole results in decreased expression of HMOX1 protein]] (PMID 28619389)
- [the compound co-treated with Diethylnitrosamine co-treated with Acetylcysteine] results in decreased expression of HNF4G mRNA (PMID 22129741)
- [the compound co-treated with Diethylnitrosamine] results in increased expression of HSDL2 mRNA (PMID 22129741)
- [the compound co-treated with Diethylnitrosamine] results in increased expression of HTATIP2 mRNA (PMID 22129741)
- the compound promotes the reaction [bisphenol A results in increased expression of ID3 mRNA] (PMID 27178563)
- Acetylcysteine inhibits the reaction [[the compound co-treated with Diethylnitrosamine] results in increased expression of IGFBP1 mRNA] (PMID 22129741)
- [the compound co-treated with Diethylnitrosamine] results in increased expression of IGFBP1 mRNA (PMID 22129741)
- [the compound co-treated with Diethylnitrosamine] results in increased expression of IKZF1 mRNA (PMID 22129741)
- the compound inhibits the reaction [Letrozole results in increased expression of IL10 protein] (PMID 28619389)
- the compound inhibits the reaction [Thioacetamide results in decreased expression of IL10 protein] (PMID 37150287)
- the compound promotes the reaction [Linagliptin inhibits the reaction [Letrozole results in increased expression of IL10 protein]] (PMID 28619389)
- Linagliptin promotes the reaction [the compound inhibits the reaction [Letrozole results in increased expression of IL10 protein]] (PMID 28619389)
- [the compound co-treated with Diethylnitrosamine co-treated with Acetylcysteine] results in decreased expression of IL17D mRNA (PMID 22129741)
- the compound inhibits the reaction [Thioacetamide results in increased expression of IL6 protein] (PMID 37150287)
- the compound inhibits the reaction [Letrozole results in increased expression of INS1 protein] (PMID 28619389)
- the compound promotes the reaction [Linagliptin inhibits the reaction [Letrozole results in increased expression of INS1 protein]] (PMID 28619389)
- Linagliptin promotes the reaction [the compound inhibits the reaction [Letrozole results in increased expression of INS1 protein]] (PMID 28619389)
- [the compound co-treated with Diethylnitrosamine co-treated with Acetylcysteine] results in decreased expression of INSIG1 mRNA (PMID 22129741)
- [the compound co-treated with Diethylnitrosamine co-treated with Acetylcysteine] results in decreased expression of IRF1 mRNA (PMID 22129741)
- [the compound co-treated with Diethylnitrosamine co-treated with Acetylcysteine] results in decreased expression of IRS2 mRNA (PMID 22129741)
- [the compound co-treated with Diethylnitrosamine co-treated with Acetylcysteine] results in decreased expression of IRS3 mRNA (PMID 22129741)
- [the compound co-treated with Diethylnitrosamine] results in increased expression of JUN mRNA (PMID 22129741)
- [the compound co-treated with Phenobarbital] results in increased expression of JUN mRNA (PMID 24418717)
- [the compound co-treated with Diethylnitrosamine co-treated with Acetylcysteine] results in decreased expression of KA11 mRNA (PMID 22129741)
- [the compound co-treated with Diethylnitrosamine co-treated with Acetylcysteine] results in decreased expression of KCNH5 mRNA (PMID 22129741)
- [the compound co-treated with Diethylnitrosamine co-treated with Acetylcysteine] results in decreased expression of KCNQ5 mRNA (PMID 22129741)
- [the compound co-treated with Diethylnitrosamine] results in increased expression of KCTD12 mRNA (PMID 22129741)
- [the compound co-treated with Diethylnitrosamine co-treated with Acetylcysteine] results in decreased expression of KCTD4 mRNA (PMID 22129741)
- [the compound co-treated with Diethylnitrosamine] results in increased expression of KCTD4 mRNA (PMID 22129741)
- [the compound co-treated with Diethylnitrosamine] results in increased expression of KIF26B mRNA (PMID 22129741)
- [the compound co-treated with Diethylnitrosamine] results in increased expression of KIF2A mRNA (PMID 22129741)
- [the compound co-treated with Diethylnitrosamine] results in increased expression of KIFC3 mRNA (PMID 22129741)
- [the compound co-treated with Diethylnitrosamine] results in increased expression of KIRREL1 mRNA (PMID 22129741)
- [the compound co-treated with Diethylnitrosamine] results in increased expression of KLHL23 mRNA (PMID 22129741)
- [the compound co-treated with Diethylnitrosamine] results in increased expression of KLHL4 mRNA (PMID 22129741)
- [the compound co-treated with Diethylnitrosamine] results in increased expression of KNSTRN mRNA (PMID 22129741)
- [the compound co-treated with Diethylnitrosamine co-treated with Acetylcysteine] results in decreased expression of KREMEN2 mRNA (PMID 22129741)
- [the compound co-treated with Diethylnitrosamine] results in increased expression of KRT35 mRNA (PMID 22129741)
- [the compound co-treated with Diethylnitrosamine] results in increased expression of KRT4 mRNA (PMID 22129741)
- [the compound co-treated with Diethylnitrosamine co-treated with Acetylcysteine] results in decreased expression of KRTAP21-2 mRNA (PMID 22129741)
- [the compound co-treated with Diethylnitrosamine co-treated with Acetylcysteine] results in decreased expression of KRTAP4-13 mRNA (PMID 22129741)
- [the compound co-treated with Diethylnitrosamine] results in increased expression of LAMA3 mRNA (PMID 22129741)
- [the compound co-treated with Diethylnitrosamine] results in increased expression of LAMC2 mRNA (PMID 22129741)
- [the compound co-treated with Diethylnitrosamine] results in increased expression of LAYN mRNA (PMID 22129741)
- [the compound co-treated with Diethylnitrosamine co-treated with Acetylcysteine] results in decreased expression of LGALSL mRNA (PMID 22129741)
- the compound inhibits the reaction [Letrozole results in increased expression of LHB protein] (PMID 28619389)
- the compound promotes the reaction [Linagliptin inhibits the reaction [Letrozole results in increased expression of LHB protein]] (PMID 28619389)
- Linagliptin promotes the reaction [the compound inhibits the reaction [Letrozole results in increased expression of LHB protein]] (PMID 28619389)
- [the compound co-treated with Diethylnitrosamine co-treated with Acetylcysteine] results in decreased expression of LHX8 mRNA (PMID 22129741)
- [the compound co-treated with Diethylnitrosamine co-treated with Acetylcysteine] results in decreased expression of LILRB3 mRNA (PMID 22129741)
- [the compound co-treated with Diethylnitrosamine] results in increased expression of LIPI mRNA (PMID 22129741)
- [the compound co-treated with Diethylnitrosamine] results in increased expression of LOXL1 mRNA (PMID 22129741)
- [the compound co-treated with Diethylnitrosamine co-treated with Acetylcysteine] results in decreased expression of LPIN1 mRNA (PMID 22129741)
- [the compound co-treated with Diethylnitrosamine] results in increased expression of LRRCC1 mRNA (PMID 22129741)
- [the compound co-treated with Diethylnitrosamine] results in increased expression of LRRN4 mRNA (PMID 22129741)
- [the compound co-treated with Diethylnitrosamine] results in increased expression of LSM5 mRNA (PMID 22129741)
- [the compound co-treated with Diethylnitrosamine co-treated with Acetylcysteine] results in decreased expression of LY9 mRNA (PMID 22129741)
- [the compound co-treated with Diethylnitrosamine] results in increased expression of LYPD1 mRNA (PMID 22129741)
- [the compound co-treated with Diethylnitrosamine co-treated with Acetylcysteine] results in decreased expression of LYPLAL1 mRNA (PMID 22129741)
- [the compound co-treated with Diethylnitrosamine co-treated with Acetylcysteine] results in decreased expression of LYZL4 mRNA (PMID 22129741)
- Acetylcysteine inhibits the reaction [[the compound co-treated with Diethylnitrosamine] results in increased expression of MAPKAPK3 mRNA] (PMID 22129741)
- [the compound co-treated with Diethylnitrosamine] results in increased expression of MAPKAPK3 mRNA (PMID 22129741)
- Acetylcysteine inhibits the reaction [[the compound co-treated with Diethylnitrosamine] results in increased expression of ME1 mRNA] (PMID 22129741)
- [the compound co-treated with Diethylnitrosamine co-treated with Acetylcysteine] results in decreased expression of ME1 mRNA (PMID 22129741)
- [the compound co-treated with Diethylnitrosamine] results in increased expression of ME1 mRNA (PMID 22129741)
- [the compound co-treated with Diethylnitrosamine] results in increased expression of MFAP4 mRNA (PMID 22129741)
- [the compound co-treated with Diethylnitrosamine co-treated with Acetylcysteine] results in decreased expression of MLC1 mRNA (PMID 22129741)
- [the compound co-treated with Diethylnitrosamine] results in increased expression of MLLT6 mRNA (PMID 22129741)
- [the compound co-treated with Diethylnitrosamine] results in increased expression of MMGT1 mRNA (PMID 22129741)
- [the compound co-treated with Diethylnitrosamine] results in increased expression of MMP27 mRNA (PMID 22129741)
- [the compound co-treated with Diethylnitrosamine co-treated with Acetylcysteine] results in decreased expression of MOV10L1 mRNA (PMID 22129741)
- [the compound co-treated with Diethylnitrosamine co-treated with Acetylcysteine] results in decreased expression of MRAP mRNA (PMID 22129741)
- [the compound co-treated with Diethylnitrosamine co-treated with Acetylcysteine] results in decreased expression of MS4A8A mRNA (PMID 22129741)
- [the compound co-treated with Diethylnitrosamine co-treated with Acetylcysteine] results in decreased expression of MSGN1 mRNA (PMID 22129741)
- [the compound co-treated with Diethylnitrosamine] results in increased expression of MTHFR mRNA (PMID 22129741)
- [the compound co-treated with Diethylnitrosamine co-treated with Acetylcysteine] results in decreased expression of MUC6 mRNA (PMID 22129741)
- Acetylcysteine inhibits the reaction [[the compound co-treated with Diethylnitrosamine] results in increased expression of MYC mRNA] (PMID 22129741)
- [the compound co-treated with Diethylnitrosamine] results in increased expression of MYC mRNA (PMID 22129741)
- Acetylcysteine inhibits the reaction [[the compound co-treated with Diethylnitrosamine] results in increased expression of MYCBPAP mRNA] (PMID 22129741)
- [the compound co-treated with Diethylnitrosamine co-treated with Acetylcysteine] results in decreased expression of MYCBPAP mRNA (PMID 22129741)
- [the compound co-treated with Diethylnitrosamine] results in increased expression of MYCBPAP mRNA (PMID 22129741)
- [the compound co-treated with Diethylnitrosamine] results in increased expression of MYEF2 mRNA (PMID 22129741)
- [the compound co-treated with Diethylnitrosamine] results in increased expression of MYH2 mRNA (PMID 22129741)
- [the compound co-treated with Diethylnitrosamine co-treated with Acetylcysteine] results in decreased expression of MYOG mRNA (PMID 22129741)
- [the compound co-treated with Diethylnitrosamine] results in increased expression of NAT8 mRNA (PMID 22129741)
- [the compound co-treated with Diethylnitrosamine co-treated with Acetylcysteine] results in decreased expression of NCAM2 mRNA (PMID 22129741)
- [the compound co-treated with Diethylnitrosamine co-treated with Acetylcysteine] results in decreased expression of NEK4 mRNA (PMID 22129741)
- [the compound co-treated with Diethylnitrosamine] results in increased expression of NETO2 mRNA (PMID 22129741)
- [the compound co-treated with Diethylnitrosamine] results in increased expression of NEURL3 mRNA (PMID 22129741)
- Acetylcysteine inhibits the reaction [[the compound co-treated with Diethylnitrosamine] results in increased expression of NFE2L2 mRNA] (PMID 22129741)
- [the compound co-treated with Diethylnitrosamine] results in increased expression of NFE2L2 mRNA (PMID 22129741)
- the compound inhibits the reaction [Letrozole results in decreased expression of NFE2L2 protein] (PMID 28619389)
- the compound promotes the reaction [Linagliptin inhibits the reaction [Letrozole results in decreased expression of NFE2L2 protein]] (PMID 28619389)
- Linagliptin promotes the reaction [the compound inhibits the reaction [Letrozole results in decreased expression of NFE2L2 protein]] (PMID 28619389)
- [the compound co-treated with Diethylnitrosamine co-treated with Acetylcysteine] results in decreased expression of NFIL3 mRNA (PMID 22129741)
- [the compound co-treated with Diethylnitrosamine] results in increased expression of NIPAL2 mRNA (PMID 22129741)
- [the compound co-treated with Diethylnitrosamine] results in increased expression of NKX2-4 mRNA (PMID 22129741)
- [the compound co-treated with Diethylnitrosamine] results in increased expression of NMT2 mRNA (PMID 22129741)
- [the compound co-treated with Diethylnitrosamine co-treated with Acetylcysteine] results in decreased expression of NPAS2 mRNA (PMID 22129741)
- Acetylcysteine inhibits the reaction [[the compound co-treated with Diethylnitrosamine] results in increased expression of NPFF mRNA] (PMID 22129741)
- [the compound co-treated with Diethylnitrosamine co-treated with Acetylcysteine] results in decreased expression of NPFF mRNA (PMID 22129741)
- [the compound co-treated with Diethylnitrosamine] results in increased expression of NPFF mRNA (PMID 22129741)
- Acetylcysteine inhibits the reaction [[the compound co-treated with Diethylnitrosamine] results in increased expression of NQO1 mRNA] (PMID 22129741)
- [the compound co-treated with Diethylnitrosamine] results in increased expression of NQO1 mRNA (PMID 22129741)
- [the compound co-treated with Phenobarbital] results in increased expression of NQO1 mRNA (PMID 24418717)
- [the compound co-treated with Diethylnitrosamine] results in increased expression of NTSR1 mRNA (PMID 22129741)
- [the compound co-treated with Diethylnitrosamine co-treated with Acetylcysteine] results in decreased expression of NUAK2 mRNA (PMID 22129741)
- [the compound co-treated with Diethylnitrosamine co-treated with Acetylcysteine] results in decreased expression of NUPR1 mRNA (PMID 22129741)
- [the compound co-treated with Diethylnitrosamine] results in increased expression of OGDHL mRNA (PMID 22129741)
- [the compound co-treated with Diethylnitrosamine] results in increased expression of OLFML2A mRNA (PMID 22129741)
- [the compound co-treated with Diethylnitrosamine co-treated with Acetylcysteine] results in decreased expression of OLR1093 mRNA (PMID 22129741)
- [the compound co-treated with Diethylnitrosamine co-treated with Acetylcysteine] results in decreased expression of OLR1451 mRNA (PMID 22129741)
- [the compound co-treated with Diethylnitrosamine co-treated with Acetylcysteine] results in decreased expression of OLR1481 mRNA (PMID 22129741)
- [the compound co-treated with Diethylnitrosamine co-treated with Acetylcysteine] results in decreased expression of OLR59 mRNA (PMID 22129741)
- [the compound co-treated with Diethylnitrosamine co-treated with Acetylcysteine] results in decreased expression of OMG mRNA (PMID 22129741)
- [the compound co-treated with Diethylnitrosamine co-treated with Acetylcysteine] results in decreased expression of OR10AL5B mRNA (PMID 22129741)
- [the compound co-treated with Diethylnitrosamine co-treated with Acetylcysteine] results in decreased expression of OR12K8 mRNA (PMID 22129741)
- [the compound co-treated with Diethylnitrosamine co-treated with Acetylcysteine] results in decreased expression of OR13A27 mRNA (PMID 22129741)
- [the compound co-treated with Diethylnitrosamine] results in increased expression of OR14C40 mRNA (PMID 22129741)
- [the compound co-treated with Diethylnitrosamine co-treated with Acetylcysteine] results in decreased expression of OR1F30 mRNA (PMID 22129741)
- [the compound co-treated with Diethylnitrosamine co-treated with Acetylcysteine] results in decreased expression of OR2AK6 mRNA (PMID 22129741)
- [the compound co-treated with Diethylnitrosamine co-treated with Acetylcysteine] results in decreased expression of OR2N1E mRNA (PMID 22129741)
- [the compound co-treated with Diethylnitrosamine co-treated with Acetylcysteine] results in decreased expression of OR2T48E mRNA (PMID 22129741)
- [the compound co-treated with Diethylnitrosamine co-treated with Acetylcysteine] results in decreased expression of OR4A2 mRNA (PMID 22129741)
- [the compound co-treated with Diethylnitrosamine co-treated with Acetylcysteine] results in decreased expression of OR4A77D mRNA (PMID 22129741)
- [the compound co-treated with Diethylnitrosamine co-treated with Acetylcysteine] results in decreased expression of OR4C105B mRNA (PMID 22129741)
- [the compound co-treated with Diethylnitrosamine co-treated with Acetylcysteine] results in decreased expression of OR4F4B mRNA (PMID 22129741)
- [the compound co-treated with Diethylnitrosamine co-treated with Acetylcysteine] results in decreased expression of OR4P20B mRNA (PMID 22129741)
- [the compound co-treated with Diethylnitrosamine co-treated with Acetylcysteine] results in decreased expression of OR4S2 mRNA (PMID 22129741)
- [the compound co-treated with Diethylnitrosamine co-treated with Acetylcysteine] results in decreased expression of OR51AF1 mRNA (PMID 22129741)
- [the compound co-treated with Diethylnitrosamine co-treated with Acetylcysteine] results in decreased expression of OR51I2 mRNA (PMID 22129741)
- [the compound co-treated with Diethylnitrosamine] results in increased expression of OR52E15 mRNA (PMID 22129741)
- [the compound co-treated with Diethylnitrosamine co-treated with Acetylcysteine] results in decreased expression of OR5AK4 mRNA (PMID 22129741)
- [the compound co-treated with Diethylnitrosamine co-treated with Acetylcysteine] results in decreased expression of OR5AS1 mRNA (PMID 22129741)
- [the compound co-treated with Diethylnitrosamine co-treated with Acetylcysteine] results in decreased expression of OR5D41 mRNA (PMID 22129741)
- [the compound co-treated with Diethylnitrosamine co-treated with Acetylcysteine] results in decreased expression of OR5P53 mRNA (PMID 22129741)
- [the compound co-treated with Diethylnitrosamine co-treated with Acetylcysteine] results in decreased expression of OR6B13 mRNA (PMID 22129741)
- [the compound co-treated with Diethylnitrosamine co-treated with Acetylcysteine] results in decreased expression of OR6D13 mRNA (PMID 22129741)
- [the compound co-treated with Diethylnitrosamine co-treated with Acetylcysteine] results in decreased expression of OR6D13C mRNA (PMID 22129741)
- [the compound co-treated with Diethylnitrosamine] results in increased expression of OR6E1 mRNA (PMID 22129741)
- [the compound co-treated with Diethylnitrosamine co-treated with Acetylcysteine] results in decreased expression of OR7E166 mRNA (PMID 22129741)
- Acetylcysteine inhibits the reaction [[the compound co-treated with Diethylnitrosamine] results in increased expression of OR7G29 mRNA] (PMID 22129741)
- [the compound co-treated with Diethylnitrosamine co-treated with Acetylcysteine] results in decreased expression of OR7G29 mRNA (PMID 22129741)
- [the compound co-treated with Diethylnitrosamine] results in increased expression of OR7G29 mRNA (PMID 22129741)

Compound: indole-3-carbinol (MeSH C016517)
